ATXN2L: innate immunity interactions
Curated in InnateDB. Organism: Homo sapiens.

- BMI1 physically associates with ATXN2L (physical association). coimmunoprecipitation, epithelial cell, prostate gland, PMID 24457600